Peptidase M14
Organism: Homo sapiens
Source: UniProt family, family

Members (23):
1. AEBP1, AGBL1, AGBL2, AGBL3, AGBL4, AGBL5, AGTPBP1, CPA1, CPA2, CPA3, CPA4, CPA5, CPA6, CPB1, CPB2, CPD, CPE, CPM, CPN1, CPO, CPXM1, CPXM2, CPZ